# Gamma-aminobutyric acid receptor subunit alpha-5 (gene GABRA5, UniProt Q08E50, BMDBP01852)

Organism: Bos taurus
Type: enzyme
General function: Involved in chloride channel activity
Specific function: GABA, the major inhibitory neurotransmitter in the vertebrate brain, mediates neuronal inhibition by binding to the GABA/benzodiazepine receptor and opening an integral chloride channel.

## Associated metabolites
Gamma-Aminobutyric acid; Chlorine